ST2825, a Small Molecule Inhibitor of MyD88, Suppresses NFKB Activation and the ROS/NLRP3/Cleaved Caspase-1 Signaling Pathway to Attenuate Lipopolysaccharide-Stimulated Neuroinflammation
ST2825, a Small Molecule Inhibitor of MyD88, Suppresses NF-κB Activation and the ROS/NLRP3/Cleaved Caspase-1 Signaling Pathway to Attenuate Lipopolysaccharide-Stimulated Neuroinflammation. Shan-Shan Zhang, et al. Molecules. 2022 May;27(9):2990. PMC9106063, F7

Schematic diagram of the potential anti-neuroinflammation molecular mechanism of ST2825 through NF-κB inhibition and the ROS/NLRP3/cleaved caspase-1 signaling pathway.

Text mining of the figure suggests these Homo sapiens genes: MYD88, IL1B, TLR4, IRAK4, CD14, TRAF6, IRAK2, IRAK1, NLRP3, ICAM1
Text mining of the figure suggests these Mus musculus genes: Myd88, Irak4, Cd14, Traf6, Irak2, Irak1, Nlrp3
